Text mining of the figure suggests these Homo sapiens genes: NOP10, GAR1, RPL11, NHP2, RPS10, RPS7, DKC1, SBDS, RPS26, RPS17, RPL26, RPS29, RPL35A, RPS19, RPS24

Caption: A) Ribosomes consist of a small 40S subunit and a large 60S subunit and catalyze protein synthesis. Small and large subunits are composed of four RNA species and approximately 80 structurally distinct proteins. The DBA-associated proteins are in both the small 40S and large 60S ribosomal subunit. They are encoded by RPS19, RPS24, RPS1, RPS15, RPS27A, RPS10, RPS29 and RPS26 which belong to the small ribosomal subunit, and by RPL5, RPL11, RPL35A, RPL15 and RPL36 which are components of the large ribosomal subunit. The DKC1 gene encodes the dyskerin protein, which has been implicated in ribosomal RNA pseudouridylation (Φ). The SBDS protein appears to be involved in the joining of the 40S and 60S ribosomal subunits to form the mature 80S ribosome. AR mutations in SBDS, a key component of ribosomal assembly cause Shwachman-Diamond syndrome (SDS), a disorder of neutropenia and exocrine pancreatic insufficiency. SDS is not discussed herein because NGS studies have not been published in this disorder. Adapted from Shimamura and Alter Blood Reviews 2010;24(3):101-22B) Approximate timeline and methods of gene discovery in DBA
Paper: Genomic Characterization of the Inherited Bone Marrow Failure Syndromes. Payal P. Khincha, et al. Semin Hematol. ;50(4):10.1053/j.seminhematol.2013.09.002. PMC3835370
Pathway figure: Genomic Characterization of the Inherited Bone Marrow Failure Syndromes
